Automatic matches of the figure's words to Mus musculus gene names (unchecked): ras, Lztr1, Cul3

Caption: Pathogenesis of LZTR1-associated Noonan syndrome (NS). LZTR1 facilitates the CUL3-mediated polyubiquitination of several RAS isoforms, which leads to their degradation. Loss-of-function alterations in LZTR1, then, increase RAS stability and signaling through the RAS/MAPK pathway, driving NS phenotype.
Paper: The RASopathies: from pathogenetics to therapeutics. Katie E. Hebron, et al. Dis Model Mech. 2022 Feb 1;15(2):dmm049107. PMC8862741, F3
Pathway figure: RASopathies: from pathogenetics to therapeutics
